Complex: Keratin-8 - Keratin-18 dimer complex
Organism: Homo sapiens
Complex Portal accession: CPX-5661
Also called: K8/K18 complex
Assembly: Heterodimer

Part of the intermediate filaments of the cytoskeleton. Mostly found in skin.

Properties: Acidic (type I) and basic (type II) keratin proteins bind each other to form acidic-basic heterodimers that have a tri-domain structure: a head, a central rod, and a tail domain. Heterodimers associate to make keratin filaments (heteropolymers).

Gene Ontology: keratin filament (GO:0045095)

Components:
1. KRT18 (Keratin, type I cytoskeletal 18, UniProt P05783), 1 copy
2. KRT8 (Keratin, type II cytoskeletal 8, UniProt P05787), 1 copy

Evidence: physical interaction evidence used in manual assertion (ECO:0000353); intact:EBI-9087691
References: PMID 26181054, PMID 10852826